# 1-O-sinapoyl-beta-D-glucose:(S)-malate O-sinapoyltransferase
KEGG reaction R03323

## Equation
1-O-Sinapoyl-beta-D-glucose + (S)-Malate <=> D-Glucose + Sinapoyl malate

## Compounds
  D-Glucose (C00031, C6H12O6)
  (S)-Malate (C00149, C4H6O5)
  1-O-Sinapoyl-beta-D-glucose (C01175, C17H22O10)
  Sinapoyl malate (C02887, C15H16O9)

## Substrate-product pairs
  (S)-Malate / Sinapoyl malate (RC00037)
  D-Glucose / 1-O-Sinapoyl-beta-D-glucose (RC00055)
  1-O-Sinapoyl-beta-D-glucose / Sinapoyl malate (RC02879)

## Pathways
  Phenylpropanoid biosynthesis (map00940)
  Biosynthesis of secondary metabolites (map01110)

## Enzymes
  sinapoylglucose---malate O-sinapoyltransferase (EC 2.3.1.92)

## Orthologs
  serine carboxypeptidase-like 8 (SCPL8, SNG1, K09757): Arabidopsis SNG1

## Cross-references
  RHEA: 12628
